CACNG3 (Homo sapiens): relations recorded in HumanCyc
These relations were computed from reaction records, so a cited paper may support only one of the underlying steps.

CACNG3 catalyses a step that follows the step catalysed by SLC24A1; SLC8A3.
CACNG3 catalyses a step that precedes the step catalysed by SLC24A1; SLC8A3.
CACNG3 controls transport of the chemical calcium(2+).